3'-methoxy-4'-nitroflavone
Homo sapiens, Comparative Toxicogenomics Database, MeSH C091768

3'-methoxy-4'-nitroflavone results in decreased expression of mRNA:
- CYP1A1 (PMID 21515334)

3'-methoxy-4'-nitroflavone results in increased expression of mRNA:
- CYP1A1 (PMID 19828881)

3'-methoxy-4'-nitroflavone results in increased expression of protein:
- CYP1A1 (PMID 28289825)

Interactions in context:
- 3'-methoxy-4'-nitroflavone binds to and results in decreased activity of AHR protein (PMID 12668121, 20132803)
- 3'-methoxy-4'-nitroflavone inhibits the reaction [isoeugenol results in increased activity of AHR protein] (PMID 16972787)
- 3'-methoxy-4'-nitroflavone inhibits the reaction [Tetrachlorodibenzodioxin affects the activity of AHR protein] (PMID 11597580)
- 3'-methoxy-4'-nitroflavone inhibits the reaction [Tetrachlorodibenzodioxin results in increased activity of AHR protein] (PMID 12668121)
- 3'-methoxy-4'-nitroflavone inhibits the reaction [Tetrachlorodibenzodioxin results in increased expression of AHR mRNA] (PMID 21493753)
- [3'-methoxy-4'-nitroflavone results in decreased activity of AHR protein] which results in decreased susceptibility to 2-amino-1-methyl-6-phenylimidazo(4,5-b)pyridine (PMID 23208499)
- [3'-methoxy-4'-nitroflavone results in decreased activity of AHR protein] which results in decreased susceptibility to 2-amino-4-hydroxymethyl-3,8-dimethylimidazo(4,5-f)quinoxaline (PMID 23208499)
- 3'-methoxy-4'-nitroflavone inhibits the reaction [Tetrachlorodibenzodioxin results in increased phosphorylation of and results in increased activity of AKT1 protein] (PMID 12668121)
- 3'-methoxy-4'-nitroflavone inhibits the reaction [Estradiol results in increased expression of BRCA1 mRNA] (PMID 16489025)
- 3'-methoxy-4'-nitroflavone inhibits the reaction [Benzo(a)pyrene results in increased expression of and results in increased secretion of CCL1 protein] (PMID 16679317)
- 3'-methoxy-4'-nitroflavone inhibits the reaction [Benzo(a)pyrene results in increased expression of CCL1 mRNA] (PMID 16679317)
- 3'-methoxy-4'-nitroflavone inhibits the reaction [Tetrachlorodibenzodioxin results in increased expression of CCL1 mRNA] (PMID 16679317, 27783115)
- 3'-methoxy-4'-nitroflavone inhibits the reaction [Tetrachlorodibenzodioxin results in increased expression of CCL2 mRNA] (PMID 21441140)
- 3'-methoxy-4'-nitroflavone inhibits the reaction [Dioxins results in decreased expression of CDKN2A mRNA] (PMID 15111621)
- 3'-methoxy-4'-nitroflavone inhibits the reaction [Dioxins results in decreased expression of CDKN2A protein] (PMID 15111621)
- 3'-methoxy-4'-nitroflavone inhibits the reaction [Tetrachlorodibenzodioxin results in increased expression of CSF1 mRNA] (PMID 19147701)
- 3'-methoxy-4'-nitroflavone inhibits the reaction [Tetrachlorodibenzodioxin results in increased expression of CXCL5 mRNA] (PMID 21441140)
- 3'-methoxy-4'-nitroflavone inhibits the reaction [Tetrachlorodibenzodioxin results in increased expression of CXCL8 mRNA] (PMID 21441140)
- 3'-methoxy-4'-nitroflavone inhibits the reaction [Tetrachlorodibenzodioxin results in increased expression of CYP19A1 mRNA] (PMID 19147701)
- 3'-methoxy-4'-nitroflavone inhibits the reaction [6-formylindolo(3,2-b)carbazole results in increased expression of CYP1A1 protein] (PMID 28289825)
- 3'-methoxy-4'-nitroflavone inhibits the reaction [afimoxifene results in increased expression of CYP1A1 mRNA] (PMID 19901195)
- 3'-methoxy-4'-nitroflavone inhibits the reaction [AG 1879 results in increased activity of CYP1A1 protein] (PMID 25082669)
- 3'-methoxy-4'-nitroflavone inhibits the reaction [Benzo(a)pyrene results in increased activity of CYP1A1 protein] (PMID 25082669)
- 3'-methoxy-4'-nitroflavone inhibits the reaction [Benzo(a)pyrene results in increased expression of CYP1A1 mRNA] (PMID 16679317)
- 3'-methoxy-4'-nitroflavone inhibits the reaction [beta-Naphthoflavone results in increased expression of CYP1A1 mRNA] (PMID 19901195)
- 3'-methoxy-4'-nitroflavone inhibits the reaction [bisphenol A results in increased expression of CYP1A1 mRNA] (PMID 26196221)
- 3'-methoxy-4'-nitroflavone inhibits the reaction [Cycloheximide results in increased expression of CYP1A1 mRNA] (PMID 15385644)
- 3'-methoxy-4'-nitroflavone inhibits the reaction [Dioxins results in increased expression of CYP1A1 mRNA] (PMID 15111621)
- 3'-methoxy-4'-nitroflavone inhibits the reaction [Parathion results in increased expression of CYP1A1 mRNA] (PMID 26196221)
- 3'-methoxy-4'-nitroflavone inhibits the reaction [Particulate Matter results in increased expression of CYP1A1 mRNA] (PMID 19372248)
- 3'-methoxy-4'-nitroflavone inhibits the reaction [Tetrachlorodibenzodioxin results in increased expression of CYP1A1 mRNA] (PMID 11597580, 17012224, 17070097)
- 3'-methoxy-4'-nitroflavone inhibits the reaction [Tetrachlorodibenzodioxin results in increased expression of CYP1A1 protein] (PMID 17070097)
- 3'-methoxy-4'-nitroflavone inhibits the reaction [Tobacco Smoke Pollution results in increased expression of CYP1A1 mRNA] (PMID 17070097)
- 3'-methoxy-4'-nitroflavone inhibits the reaction [Tobacco Smoke Pollution results in increased expression of CYP1A1 protein] (PMID 17070097)
- 3'-methoxy-4'-nitroflavone inhibits the reaction [Tetrachlorodibenzodioxin results in increased expression of CYP1B1 mRNA] (PMID 20823264)
- 3'-methoxy-4'-nitroflavone inhibits the reaction [Tetrachlorodibenzodioxin results in increased expression of IDO1 mRNA] (PMID 18694728)
- 3'-methoxy-4'-nitroflavone inhibits the reaction [Tetrachlorodibenzodioxin results in increased expression of IDO2 mRNA] (PMID 18694728)
- 3'-methoxy-4'-nitroflavone inhibits the reaction [Tetrachlorodibenzodioxin results in increased expression of IL1B mRNA] (PMID 27783115)
- 3'-methoxy-4'-nitroflavone inhibits the reaction [Tetrachlorodibenzodioxin results in increased phosphorylation of and results in increased activity of MAPK1 protein] (PMID 12668121)
- 3'-methoxy-4'-nitroflavone inhibits the reaction [Tetrachlorodibenzodioxin results in increased phosphorylation of and results in increased activity of MAPK3 protein] (PMID 12668121)
- 3'-methoxy-4'-nitroflavone inhibits the reaction [Tetrachlorodibenzodioxin results in increased expression of MMP12 mRNA] (PMID 21441140)
- 3'-methoxy-4'-nitroflavone inhibits the reaction [Tetrachlorodibenzodioxin results in increased expression of MMP2 mRNA] (PMID 19147701)
- 3'-methoxy-4'-nitroflavone inhibits the reaction [Particulate Matter results in increased expression of MUC5AC mRNA] (PMID 19372248)
- 3'-methoxy-4'-nitroflavone inhibits the reaction [Tetrachlorodibenzodioxin results in increased expression of MUC5AC mRNA] (PMID 19372248)
- 3'-methoxy-4'-nitroflavone inhibits the reaction [Particulate Matter results in increased expression of PTGS2 mRNA] (PMID 19372248)
- 3'-methoxy-4'-nitroflavone inhibits the reaction [Tetrachlorodibenzodioxin results in increased expression of PTGS2 mRNA] (PMID 18388244, 19147701, 19372248)
- 3'-methoxy-4'-nitroflavone inhibits the reaction [Tetrachlorodibenzodioxin results in increased expression of SERPINB2 mRNA] (PMID 18388244)
- 3'-methoxy-4'-nitroflavone inhibits the reaction [Tetrachlorodibenzodioxin results in increased phosphorylation of SRC protein] (PMID 21145940)
- 3'-methoxy-4'-nitroflavone inhibits the reaction [Tetrachlorodibenzodioxin results in increased expression of TGFA mRNA] (PMID 12668121)
- 3'-methoxy-4'-nitroflavone inhibits the reaction [Dioxins results in decreased expression of TP53 mRNA] (PMID 15111621)
- 3'-methoxy-4'-nitroflavone inhibits the reaction [Dioxins results in decreased expression of TP53 protein] (PMID 15111621)
- 3'-methoxy-4'-nitroflavone inhibits the reaction [Tetrachlorodibenzodioxin results in decreased expression of TP53 mRNA] (PMID 17070097)
- 3'-methoxy-4'-nitroflavone inhibits the reaction [Tetrachlorodibenzodioxin results in decreased expression of TP53 protein] (PMID 17070097)
- 3'-methoxy-4'-nitroflavone inhibits the reaction [Tobacco Smoke Pollution results in decreased expression of TP53 mRNA] (PMID 17070097)
- 3'-methoxy-4'-nitroflavone inhibits the reaction [Tobacco Smoke Pollution results in decreased expression of TP53 protein] (PMID 17070097)
- 3'-methoxy-4'-nitroflavone inhibits the reaction [Tetrachlorodibenzodioxin results in increased expression of VEGFA mRNA] (PMID 18388244)

Effects on cell and tissue processes:
- 3'-methoxy-4'-nitroflavone inhibits the reaction [Tetrachlorodibenzodioxin results in decreased apoptotic process], in Mammary Glands, Human, Cell Line, Tumor (PMID 12668121)
- 3'-methoxy-4'-nitroflavone inhibits the reaction [6-formylindolo(3,2-b)carbazole results in increased positive regulation of cell population proliferation], in Hep G2 Cells (PMID 28289825)
- [6-formylindolo(3,2-b)carbazole co-treated with 3'-methoxy-4'-nitroflavone] results in increased positive regulation of reactive oxygen species biosynthetic process, in Hep G2 Cells (PMID 28289825)
